TGIF2LX (Homo sapiens): relations recorded in Comparative Toxicogenomics Database
Pathway Commons computed the links between genes from records about chemicals. Many just mean that two genes share a chemical or a treatment in the cited papers.

TGIF2LX is affected by Aflatoxin B2 alpha [PMID 30157460]; CGP 52608 [PMID 28238834]; benzo[a]pyrene [PMID 27901495, 32234424]; benzo[e]pyrene [PMID 30157460]; methapyrilene [PMID 30157460].
TGIF2LX is in a complex with RORA.